Organism: Escherichia coli O17:K52:H18 (strain UMN026 / ExPEC)

Sub-pathway: L-tryptophan from chorismate
Step 5 of 5: Tryptophan synthase alpha chain, gene trpA (ECUMN_1559), UniProt B7N473, EC 4.2.1.20
  (1S,2R)-1-C-(indol-3-yl)glycerol 3-phosphate + L-serine = D-glyceraldehyde 3-phosphate + L-tryptophan + H2O [RHEA:10532]
  Evidence for the pathway: by sequence model
Step 5 of 5: Tryptophan synthase beta chain, gene trpB (ECUMN_1560), UniProt B7N474, EC 4.2.1.20
  (1S,2R)-1-C-(indol-3-yl)glycerol 3-phosphate + L-serine = D-glyceraldehyde 3-phosphate + L-tryptophan + H2O [RHEA:10532]
  Cofactors: pyridoxal 5'-phosphate
  Function: The beta subunit is responsible for the synthesis of L-tryptophan from indole and L-serine.
  Evidence for the pathway: by sequence model

Pathway: L-tryptophan biosynthesis (amino-acid biosynthesis) in Escherichia coli O17:K52:H18 (strain UMN026 / ExPEC).
